Relations of Homo sapiens MYBPC3 in Comparative Toxicogenomics Database, through Pathway Commons
Pathway Commons computed the links between genes from records about chemicals. Many just mean that two genes share a chemical or a treatment in the cited papers.

MYBPC3 is affected by CGP 52608 [PMID 28238834]; N(alpha)-methyl-L-tryptophan [PMID 31054353]; benzo[a]pyrene [PMID 27901495]; bisphenol A [PMID 37567409]; disodium selenite [PMID 18175754]; ethylparaben [PMID 37690743]; folic acid [PMID 34742744]; ozone [PMID 35430440]; sunitinib [PMID 31533062]; triclosan [PMID 30510588].
MYBPC3 is in a complex with RORA.